Reaction: NADH + [G-actin]-L-methionine + O2 = [G-actin]-L-methionine-(R)-S-oxide + NAD(+) + H2O
Not balanced or not checked.

The same reaction in each source database:
- SABIO-RK: NADH + H+ + O2 + [G-actin]-L-methionine = NAD+ + H2O + [G-actin]-L-methionine-(R)-S-oxide

Names: F-actin monooxygenase
EC numbers: 1.14.13.225 (F-actin monooxygenase)
Source identifiers: SABIO-RK 15537
MetaNetX MNXR194969
